Model for fine-tuning of stomatal closure by PAP retrograde signaling
A chloroplast retrograde signal, 3’-phosphoadenosine 5’-phosphate, acts as a secondary messenger in abscisic acid signaling in stomatal closure and germination. Wannarat Pornsiriwong, et al. eLife. 2017;6:e23361. PMC5406205, F9

Proposed intersection between PAP and ABA signaling during drought stress, or in ost1-2 sal1-8 / abi1-1 sal1-8 treated with ABA. Binding of ABA to its receptors (PYR/PYLs) inactivates the inhibitory PP2Cs, thus allowing activation of OST1 for phosphorylation of proteins such as transcription factors and SLAC1. This is the major pathway for stomatal closure. Additionally, ABA signaling results in Ca2+ release which could activate multiple Ca2+signaling proteins including CDPKs and CBLs/CIPKs thus allowing phosphorylation and activation of SLAC1. Many of these ABA and Ca2+signaling proteins can be regulated by PAP predominantly via PAP-XRN-mediated retrograde signaling. The CDPK activation of SLAC1 can occur in parallel with Ca2+-independent OST1, allowing a convergence between chloroplast and ABA signaling at this key anion channel for stomatal closure. It is possible that PAP can also regulate stomatal closure through other proteins, though there is as yet no evidence for this in plants. The relative contributions of each pathway towards control of stomatal closure are indicated by the thickness of the arrows and lines. Solid lines and arrows indicate characterized pathways. Signaling pathways which have not been fully studied are indicated with dashed lines and ‘?'.DOI: http://dx.doi.org/10.7554/eLife.23361.018

Text mining of the figure suggests these Homo sapiens genes: MFAP1, CLCN5, REG3A, ABI1, RPN1
